Pyridoxine 5'-phosphate biosynthesis in Cupriavidus metallidurans (strain ATCC 43123 / DSM 2839 / NBRC 102507 / CH34) (Ralstonia metallidurans)

Class: Cofactor biosynthesis

Sub-pathway: pyridoxine 5'-phosphate from D-erythrose 4-phosphate
Step 5 of 5: Pyridoxine 5'-phosphate synthase, gene pdxJ (Rmet_2415), UniProt Q1LKN4, EC 2.6.99.2
  3-amino-2-oxopropyl phosphate + 1-deoxy-D-xylulose 5-phosphate = pyridoxine 5'-phosphate + phosphate + 2 H2O + H(+) [RHEA:15265]
  Location: Cytoplasm
  Function: Catalyzes the complicated ring closure reaction between the two acyclic compounds 1-deoxy-D-xylulose-5-phosphate (DXP) and 3-amino-2-oxopropyl phosphate (1-amino-acetone-3-phosphate or AAP) to form pyridoxine 5'-phosphate (PNP) and inorganic phosphate.
  Evidence for the pathway: by sequence model
